Organism: Mycolicibacterium smegmatis (strain ATCC 700084 / mc(2)155) (Mycobacterium smegmatis)

Member: D-erythrulose-4-phosphate isomerase 1, gene derI1 (MSMEG_3272), UniProt A0QXE5, EC 5.3.1.34
  D-erythrulose 4-phosphate = D-erythrose 4-phosphate [RHEA:48784] PMID:26560079
  Evidence for the pathway: experimental (PMID:26560079)
Member: D-erythrulose-4-phosphate isomerase 2, gene derI2 (MSMEG_6787), UniProt A0R757, EC 5.3.1.34
  D-erythrulose 4-phosphate = D-erythrose 4-phosphate [RHEA:48784] PMID:26560079
  Function: Catalyzes the isomerization of D-erythrulose-4P to D-erythrose-4P. Involved in the degradation pathways of L-threitol, D-threitol and erythritol, that allow M.smegmatis to grow on these compounds as the sole carbon source.
  Evidence for the pathway: experimental (PMID:26560079)
Member: D-erythrulose kinase, gene derK (MSMEG_3271), UniProt A0QXE4, EC 2.7.1.210
  D-erythrulose + ATP = D-erythrulose 4-phosphate + ADP + H(+) [RHEA:48768] PMID:26560079
  Evidence for the pathway: experimental (PMID:26560079)
Member: Erythritol/L-threitol dehydrogenase, gene eltD (MSMEG_3265), UniProt A0QXD8, EC 1.1.1.-
  erythritol + NAD(+) = D-erythrulose + NADH + H(+) [RHEA:48756] PMID:26560079
  L-threitol + NAD(+) = L-erythrulose + NADH + H(+) [RHEA:48760] PMID:26560079
  Cofactors: Zn(2+)
  Function: Catalyzes the NAD-dependent reversible oxidation of erythritol and L-threitol. Involved in the degradation pathways of erythritol and L-threitol, that allow M.smegmatis to grow on these compounds as the sole carbon source.
  Evidence for the pathway: experimental (PMID:26560079)

Pathway: erythritol degradation (carbohydrate metabolism) in Mycolicibacterium smegmatis (strain ATCC 700084 / mc(2)155) (Mycobacterium smegmatis).
